Caption: Schematic of the molecular mechanisms of nintedanib activity with regard to the SHP-1/p-STAT3 pathway. In TNBC cells, SHP-1 is autoinhibited, which results in the activation of p-STAT3 signaling and subsequent cell proliferation. Nintedanib induced significant anti-tumor activity by relieving SHP-1 autoinhibition to inhibit p-STAT3 signaling.
Paper: The tyrosine kinase inhibitor nintedanib activates SHP-1 and induces apoptosis in triple-negative breast cancer cells. Chun-Yu Liu, et al. Exp Mol Med. 2017 Aug;49(8):e366. PMC5579508, F6
Pathway figure: The molecular mechanisms of nintedanib activity with regard to the SHP-1/p-STAT3 pathway
